Nrf2 inhibition leading to vascular disrupting effects via inflammation pathway
Adverse outcome pathway 507, AOP-Wiki. Short name: Vascular disrupting effects

Abstract:
Data-driven analysis and pathway-based approaches contribute to reasonable arrangements of limited resources and laboratory tests of potential vascular disrupting compounds (pVDCs), which provides opportunities to save time and effort for toxicity research. With the widespread usage of chemicals related to vascular disrupting effects on a global scale, the concentrations generally reached up to micromolar range in environmental media and even in organisms. However, potential adverse effects and toxicity pathways of vascular disrupting compounds have not been systematically assessed. Therefore, it is necessary to review the current situation, formulate future research priorities, and characterize toxicity mechanisms. Results showed that this AOP may be invoked by effects on the inhibition of Nrf2. Downstream key events (KEs) include oxidative stress, Inflammation, Vascular endothelial dysfunction. KE relationships (KERs) lead to Angiogenesis dysfunction. The severity of adverse outcomes (vascular disrupting effects) would ultimately vary by anatomical region, organ system, and physiological state when an MIE is invoked. This study brought insights into facilitating the complement of AOP efficiently, as well as establishing toxicity pathways framework to inform risk assessment of emerging pVDCs.

Events in order:
1. Molecular initiating event: NFE2/Nrf2 repression [molecular level]
2. Key event: Increase, Oxidative Stress [molecular level]
3. Key event: Activation of inflammation pathway [cellular level]
4. Key event: increased，Vascular endothelial dysfunction [tissue level]
5. Key event: Angiogenesis dysfunction [organ level]
6. Adverse outcome: Increase, Vascular disrupting effects [individual level]

Causal links:
- NFE2/Nrf2 repression -> Increase, Oxidative Stress (adjacent, evidence high, quantitative understanding high)
- Increase, Oxidative Stress -> Activation of inflammation pathway (adjacent, evidence high, quantitative understanding high)
- Activation of inflammation pathway -> increased，Vascular endothelial dysfunction (adjacent, evidence high, quantitative understanding high)
- increased，Vascular endothelial dysfunction -> Angiogenesis dysfunction (adjacent, evidence high, quantitative understanding high)
- Angiogenesis dysfunction -> Increase, Vascular disrupting effects (adjacent, evidence high, quantitative understanding high)
- NFE2/Nrf2 repression -> Activation of inflammation pathway (non-adjacent, evidence high, quantitative understanding high)

Taxa (evidence): human (low), mouse (high), zebrafish (high)
Life stages: All life stages (high)
Sex: Mixed (high)

Background:
This AOP focuses on the vascular disrupting effect via inhibiting the Nrf2-signaling pathway. The abnormal expression of Nrf2 plays an important role in the vasculogenesis and angiogenesis. The postulated molecular initiating event (MIE) for this AOP may be invoked by effects on the inhibition of Nrf2. Downstream key events (KEs) include oxidative stress, Inflammation, Vascular endothelial dysfunction. KE relationships (KERs) leading to Angiogenesis dysfunction. The severity of adverse outcomes (vascular disrupting effects) would ultimately vary by anatomical region, organ system, and physiological state when an MIE is invoked. Furthermore, in order to elucidate the AOP of vascular disrupting effect better, the established AOPs are included.

Overall assessment:
The biological plausibility of KERs is strong due to the available mechanistic evidence present in studies from a wide variety of taxa. Nrf2 inhibition causes oxidative stress and a variety of cellular responses. Jeong et al. used a weight-of-evidence approach in analyzing TOXCAST data, and proposed the putative AOP pathway from MIE Increased Reactive Oxygen Species to KE Oxidative Stress to KE Increase, Inflammation. Support for the essentiality of the key events can be obtained from a wide diversity of taxonomic groups, with lab rats, mice, cell lines, and zebrafish. Some studies provided evidence including antagonism, knock-outs, or knock-ins to probe the necessity of MIE and KE. Furthermore, the AOP can be anticipated based on broader chemicals, which include PCBs, BPA, arsenic, cadmium, lead, and air pollution (PM2:5). The empirical support of KERs is largely found in toxicological studies derived from reference chemicals with dose-response and temporal concordance assessed. However, more studies are needed to explore the dose concordance, incidence concordance, and temporal concordance.

Domain of applicability:
- Life Stage Applicability
The AOPs are not life stage specific
- Taxonomic Applicability
Term | Scientific Term | Evidence | Links
Human | Homo sapiens | Low | https://www.ncbi.nlm.nih.gov/Taxonomy/Browser/wwwtax.cgi?mode=Info&id=9606
Mouse | Mus musculus | High | https://www.ncbi.nlm.nih.gov/Taxonomy/Browser/wwwtax.cgi?mode=Info&id=10090
Zebrafish | Danio rerio | High | https://www.ncbi.nlm.nih.gov/Taxonomy/Browser/wwwtax.cgi?mode=Info&id=7955
- Sex Applicability
Mixed

Essentiality of the key events:
The essentiality of KERs is strong due to various evidence from different controlled experimental designs with controls. Exposure to various chemical stressors has induced oxidative stress from Nrf2 inhibition. In this AOP we are focusing on the KERs between Nrf2 inhibition, oxidative stress, inflammation, vascular endothelial dysfunction, angiogenesis disfunction, vascular disrupting effects. Support for the essentiality of the key events can be obtained from a wide diversity of taxonomic groups, with lab rats, mice, cell lines, and zebrafish.

Weight of evidence:
The QWOE approach is an analytical method that utilizes causality criteria to assess the evidence-supported postulated AOP[4]. Firstly, the hypothesis of action was presented and the quantitative evaluation of evidence ranging from no evidence (0) to strong for each category (3, strong and −3, strong counter) utilizing the evolved MIEs, KEs, and KERs. Subsequently, a ranked importance-based numerical weight was assigned to Bradford Hill causal considerations, and the composite score and confidence score for MIEs, KEs, and entire AOP were evaluated.
| | | | | |
| Assigned weight | Qualitative rating | | | |
| | MIE | KE1 | KE2 | KE3 | KE4
Biological plausibility | Some in vivo and in vitro evidence suggest that the chemicals can cause the vascular toxicity
Essentiality empirical support | 0.4 | 1 | 1 | 1 | 1 | 1
Dose and incidence concordance | 0.2 | 3 | 3 | 3 | 3 | 3
Empirical support temporal concordance | 0.2 | 3 | 3 | 3 | 3 | 3
Consistency across test systems | 0.1 | 3 | 3 | 3 | 3 | 3
Analogy mutiple studies support KE and KER | 0.1 | 3 | 3 | 3 | 3 | 3
Score | 1 | 2.2 | 2.2 | 2.2 | 2.2 | 2.2
AOP Score | 0.733333 | | | | |

Known modulating factors:
Modulating Factor (MF) | Influence or Outcome | KER(s) involved
| |

Quantitative considerations:
Optional field to provide quantitative weight of evidence descriptors.

References:
[1] ELLIS-HUTCHINGS R G, SETTIVARI R S, MCCOY A T, et al. Embryonic vascular disruption adverse outcomes: Linking high throughput signaling signatures with functional consequences [J]. Reproductive toxicology (Elmsford, NY), 2017, 70: 82-96.
[2] KLEINSTREUER N C, JUDSON R S, REIF D M, et al. Environmental impact on vascular development predicted by high-throughput screening [J]. Environ Health Perspect, 2011, 119(11): 1596-603.
[3] LIND L, ARAUJO J A, BARCHOWSKY A, et al. Key Characteristics of Cardiovascular Toxicants [J]. Environ Health Perspect, 2021, 129(9): 95001.
[4] BECKER R A, DELLARCO V, SEED J, et al. Quantitative weight of evidence to assess confidence in potential modes of action [J]. Regulatory toxicology and pharmacology : RTP, 2017, 86: 205-20.
[5] HE F, RU X, WEN T. NRF2, a Transcription Factor for Stress Response and Beyond [J]. International journal of molecular sciences, 2020, 21(13).
[6] KIM Y W, BYZOVA T V. Oxidative stress in angiogenesis and vascular disease [J]. Blood, 2014, 123(5): 625-31.
[7] KIM Y W, WEST X Z, BYZOVA T V. Inflammation and oxidative stress in angiogenesis and vascular disease [J]. Journal of molecular medicine (Berlin, Germany), 2013, 91(3): 323-8.
[8] DEANFIELD J E, HALCOX J P, RABELINK T J. Endothelial function and dysfunction: testing and clinical relevance [J]. Circulation, 2007, 115(10): 1285-95.
[9] GODO S, SHIMOKAWA H. Endothelial Functions [J]. Arteriosclerosis, thrombosis, and vascular biology, 2017, 37(9): e108-e14.
[10] INCALZA M A, D'ORIA R, NATALICCHIO A, et al. Oxidative stress and reactive oxygen species in endothelial dysfunction associated with cardiovascular and metabolic diseases [J]. Vascul Pharmacol, 2018, 100: 1-19.
[11] WEI Y, GONG J, XU Z, et al. Nrf2 promotes reparative angiogenesis through regulation of NADPH oxidase-2 in oxygen-induced retinopathy [J]. Free radical biology & medicine, 2016, 99: 234-43.
[12] ZHONG X, QIU J, KANG J, et al. Exposure to tris(1,3-dichloro-2-propyl) phosphate (TDCPP) induces vascular toxicity through Nrf2-VEGF pathway in zebrafish and human umbilical vein endothelial cells [J]. Environmental pollution (Barking, Essex : 1987), 2019, 247: 293-301.
[13] WEI Y, GONG J, XU Z, et al. Nrf2 in ischemic neurons promotes retinal vascular regeneration through regulation of semaphorin 6A [J]. Proceedings of the National Academy of Sciences of the United States of America, 2015, 112(50): E6927-36.
[14] WEI Y, GONG J, THIMMULAPPA R K, et al. Nrf2 acts cell-autonomously in endothelium to regulate tip cell formation and vascular branching [J]. Proceedings of the National Academy of Sciences of the United States of America, 2013, 110(41): E3910-8.
[15] XU Z, WEI Y, GONG J, et al. NRF2 plays a protective role in diabetic retinopathy in mice [J]. Diabetologia, 2014, 57(1): 204-13.
[16] WEI Y, GONG J, YOSHIDA T, et al. Nrf2 has a protective role against neuronal and capillary degeneration in retinal ischemia-reperfusion injury [J]. Free radical biology & medicine, 2011, 51(1): 216-24.
[17] CIMINO F, SPECIALE A, ANWAR S, et al. Anthocyanins protect human endothelial cells from mild hyperoxia damage through modulation of Nrf2 pathway [J]. Genes & nutrition, 2013, 8(4): 391-9.
[18] CHEN B, LU Y, CHEN Y, et al. The role of Nrf2 in oxidative stress-induced endothelial injuries [J]. The Journal of endocrinology, 2015, 225(3): R83-99.
[19] ISHIKADO A, SONO Y, MATSUMOTO M, et al. Willow bark extract increases antioxidant enzymes and reduces oxidative stress through activation of Nrf2 in vascular endothelial cells and Caenorhabditis elegans [J]. Free radical biology & medicine, 2013, 65: 1506-15.
[20] HAN S G, HAN S S, TOBOREK M, et al. EGCG protects endothelial cells against PCB 126-induced inflammation through inhibition of AhR and induction of Nrf2-regulated genes [J]. Toxicol Appl Pharmacol, 2012, 261(2): 181-8.
[21] SAHA S, BUTTARI B, PANIERI E, et al. An Overview of Nrf2 Signaling Pathway and Its Role in Inflammation [J]. Molecules (Basel, Switzerland), 2020, 25(22).
[22] ZHONG X, YU Y, WANG C, et al. Hippocampal proteomic analysis reveals the disturbance of synaptogenesis and neurotransmission induced by developmental exposure to organophosphate flame retardant triphenyl phosphate [J]. J Hazard Mater, 2021, 404(Pt B): 124111.
[23] ZHONG X, WU J, KE W, et al. Neonatal exposure to organophosphorus flame retardant TDCPP elicits neurotoxicity in mouse hippocampus via microglia-mediated inflammation in vivo and in vitro [J]. Archives of toxicology, 2020, 94(2): 541-52.
[24] TARANTINI S, VALCARCEL-ARES M N, YABLUCHANSKIY A, et al. Nrf2 Deficiency Exacerbates Obesity-Induced Oxidative Stress, Neurovascular Dysfunction, Blood-Brain Barrier Disruption, Neuroinflammation, Amyloidogenic Gene Expression, and Cognitive Decline in Mice, Mimicking the Aging Phenotype [J]. The journals of gerontology Series A, Biological sciences and medical sciences, 2018, 73(7): 853-63.
[25] ZHENG S, WANG Y, GUO W, et al. FOXO6 transcription inhibition of CTRP3 promotes OGD/R-triggered cardiac microvascular endothelial barrier disruption via SIRT1/Nrf2 signaling [J]. Folia morphologica, 2023.
[26] WANG D P, KANG K, SUN J, et al. URB597 and Andrographolide Improve Brain Microvascular Endothelial Cell Permeability and Apoptosis by Reducing Oxidative Stress and Inflammation Associated with Activation of Nrf2 Signaling in Oxygen-Glucose Deprivation [J]. Oxidative medicine and cellular longevity, 2022, 2022: 4139330.
[27] ZHANG Q, LIU J, DUAN H, et al. Activation of Nrf2/HO-1 signaling: An important molecular mechanism of herbal medicine in the treatment of atherosclerosis via the protection of vascular endothelial cells from oxidative stress [J]. Journal of advanced research, 2021, 34: 43-63.
[28] ZHANG H, YUAN B, HUANG H, et al. Gastrodin induced HO-1 and Nrf2 up-regulation to alleviate H2O2-induced oxidative stress in mouse liver sinusoidal endothelial cells through p38 MAPK phosphorylation [J]. Brazilian journal of medical and biological research = Revista brasileira de pesquisas medicas e biologicas, 2018, 51(10): e7439.
[29] ZHANG C, KONG X, MA D. miR-141-3p inhibits vascular smooth muscle cell proliferation and migration via regulating Keap1/Nrf2/HO-1 pathway [J]. IUBMB life, 2020, 72(10): 2167-79.
[30] YANG K, SONG H, YIN D. PDSS2 Inhibits the Ferroptosis of Vascular Endothelial Cells in Atherosclerosis by Activating Nrf2 [J]. Journal of cardiovascular pharmacology, 2021, 77(6): 767-76.
[31] SHA W, ZHAO B, WEI H, et al. Astragalus polysaccharide ameliorates vascular endothelial dysfunction by stimulating macrophage M2 polarization via potentiating Nrf2/HO-1 signaling pathway [J]. Phytomedicine : international journal of phytotherapy and phytopharmacology, 2023, 112: 154667.
[32] LIU L, WANG R, XU R, et al. Procyanidin B2 ameliorates endothelial dysfunction and impaired angiogenesis via the Nrf2/PPARγ/sFlt-1 axis in preeclampsia [J]. Pharmacological research, 2022, 177: 106127.
[33] LI H, ZHUANG W, XIONG T, et al. Nrf2 deficiency attenuates atherosclerosis by reducing LOX-1-mediated proliferation and migration of vascular smooth muscle cells [J]. Atherosclerosis, 2022, 347: 1-16.
[34] ASHINO T, YAMAMOTO M, YOSHIDA T, et al. Redox-sensitive transcription factor Nrf2 regulates vascular smooth muscle cell migration and neointimal hyperplasia [J]. Arteriosclerosis, thrombosis, and vascular biology, 2013, 33(4): 760-8.
[35] WANG Q, LIU Y, GUO J, et al. Microcystin-LR induces angiodysplasia and vascular dysfunction through promoting cell apoptosis by the mitochondrial signaling pathway [J]. Chemosphere, 2019, 218: 438-48.
[36] UNGVARI Z, TARANTINI S, KISS T, et al. Endothelial dysfunction and angiogenesis impairment in the ageing vasculature [J]. Nature reviews Cardiology, 2018, 15(9): 555-65.
[37] ALEXANDER Y, OSTO E, SCHMIDT-TRUCKSäSS A, et al. Endothelial function in cardiovascular medicine: a consensus paper of the European Society of Cardiology Working Groups on Atherosclerosis and Vascular Biology, Aorta and Peripheral Vascular Diseases, Coronary Pathophysiology and Microcirculation, and Thrombosis [J]. Cardiovascular research, 2021, 117(1): 29-42.